Pathway: dimethylallyl diphosphate biosynthesis
Organism: Escherichia coli O45:K1 (strain S88 / ExPEC)

Class: Isoprenoid biosynthesis

Sub-pathway: dimethylallyl diphosphate from (2E)-4-hydroxy-3-methylbutenyl diphosphate
Step 1 of 1: 4-hydroxy-3-methylbut-2-enyl diphosphate reductase, gene ispH (ECS88_0028), UniProt B7MAE9, EC 1.17.7.4
  isopentenyl diphosphate + 2 oxidized [2Fe-2S]-[ferredoxin] + H2O = (2E)-4-hydroxy-3-methylbut-2-enyl diphosphate + 2 reduced [2Fe-2S]-[ferredoxin] + 2 H(+) [RHEA:24488]
  dimethylallyl diphosphate + 2 oxidized [2Fe-2S]-[ferredoxin] + H2O = (2E)-4-hydroxy-3-methylbut-2-enyl diphosphate + 2 reduced [2Fe-2S]-[ferredoxin] + 2 H(+) [RHEA:24825]
  Cofactors: [4Fe-4S] cluster
  Function: Catalyzes the conversion of 1-hydroxy-2-methyl-2-(E)-butenyl 4-diphosphate (HMBPP) into a mixture of isopentenyl diphosphate (IPP) and dimethylallyl diphosphate (DMAPP). Acts in the terminal step of the DOXP/MEP pathway for isoprenoid precursor biosynthesis.
  Evidence for the pathway: by sequence model

Sub-pathway: dimethylallyl diphosphate from isopentenyl diphosphate
Step 1 of 1: Isopentenyl-diphosphate Delta-isomerase, gene idi (ECS88_3169), UniProt B7MM76, EC 5.3.3.2
  isopentenyl diphosphate = dimethylallyl diphosphate [RHEA:23284]
  Cofactors: Mg(2+), Mn(2+)
  Location: Cytoplasm
  Evidence for the pathway: by sequence model
